Pathway: glycerophospholipid metabolism
Organism: Nocardia farcinica (strain IFM 10152)

Class: Membrane lipid metabolism

Member: Glycerol-3-phosphate dehydrogenase [NAD(P)+], gene gpsA (NFA_42060), UniProt Q5YRY6, EC 1.1.1.94
  dihydroxyacetone phosphate + NADH + H(+) => sn-glycerol 3-phosphate + NAD(+) [RHEA:11092]
  dihydroxyacetone phosphate + NADPH + H(+) => sn-glycerol 3-phosphate + NADP(+) [RHEA:11096]
  Location: Cytoplasm
  Evidence for the pathway: by sequence model
